Regulator: FGF1
Type: protein
Organism: Homo sapiens
Identifier: P05230
Protein name: Fibroblast growth factor 1

Targets:
1. FGF1 up-regulates FGFR1 by binding. PMID 11030354
2. FGF1 up-regulates the activity of FGFR1 by binding. PMID 18940940
3. FGF1 up-regulates FGFR2 by binding. PMID 10618369
4. FGF1 up-regulates FGFR3 by binding. PMID 22298955
5. FGF1 up-regulates FGFR4 by binding. PMID 1385111